Reaction: diphosphate + omega, mono-trans, poly-cis-hexaprenyl diphosphate = omega, mono-trans, poly-cis-pentaprenyl diphosphate + isopentenyl diphosphate
Mass and charge balanced.
Compounds:
- diphosphate (MNXM11; chebi:33019), HO7P2, charge -3, SMILES [H]OP(=O)([O-])OP(=O)([O-])[O-]
- omega, mono-trans, poly-cis-hexaprenyl diphosphate (MNXM13313; metacycM:CPD-11979), C30H49O7P2, charge -3, SMILES CC(C)=CCC/C(C)=C/CC/C(C)=C\CC/C(C)=C\CC/C(C)=C\CC/C(C)=C\COP(=O)([O-])OP(=O)([O-])[O-]
- omega, mono-trans, poly-cis-pentaprenyl diphosphate (MNXM13314; metacycM:CPD-11978), C25H41O7P2, charge -3, SMILES CC(C)=CCC/C(C)=C/CC/C(C)=C\CC/C(C)=C\CC/C(C)=C\COP(=O)([O-])OP(=O)([O-])[O-]
- isopentenyl diphosphate (MNXM83; chebi:128769), C5H9O7P2, charge -3, SMILES C=C(C)CCOP(=O)([O-])OP(=O)([O-])[O-]

The same reaction in each source database:
- MetaCyc: omega, mono-trans, poly-cis-pentaprenyl diphosphate + 3-methylbut-3-en-1-yl diphosphate = omega, mono-trans, poly-cis-hexaprenyl diphosphate + diphosphate
- ModelSEED: Isopentenyldiphosphate + (2Z,6Z,10Z,14E)-pentaprenyl diphosphate = PPi + H+ + (2Z,6Z,10Z,14Z,18E)-hexaprenyl diphosphate

Names: RXN-11019.c
EC numbers: 2.5.1; 2.5.1.-
Source identifiers: MetaCyc RXN-11019, ModelSEED rxn21317
MetaNetX MNXR116654
